Caption: Proposed GA biosynthetic pathway in G. uralensis. Red, blue arrows indicate reactions catalyzed by C-11, C-30 oxidase, respectively. Dotted arrows indicate the proposed reactions. Structural genes potentially targeted by the identified G. uralensis miRNAs are represented by red rectangular boxes. The dotted line represents uncertain action in the pathway. AACT: acetyl-CoA C-acetyltransferase; HMGS: 3-hydroxy-3-methylglutaryl coenzyme A synthase; HMGR: 3-hydroxy-3-methylglutaryl-coenzyme A reductase; MK: mevalonate kinase; PMK: phosphomevalonate kinase; MPD: mevalonate diphosphate decanmrboxylase; IPI: isopentenyl diphosphate isomerase; FPPS: farnesyl diphosphate synthase; SQS: squalene synthase; SE: squalene epoxidase; β-AS: beta-amyrin synthase; C-11 Oxidase:CYP88D6, beta-amyrin 11-oxidase; C-30 Oxidase: CYP72A154, 11-oxo-beta-amyrin 30-oxidase; CPR: cytochrome P450 reductase; GuUGT3: G. uralensis Fisch UDP-glycosyltransferase 3.
Paper: Integrated Analysis of mRNA and microRNA Elucidates the Regulation of Glycyrrhizic Acid Biosynthesis in Glycyrrhiza uralensis Fisch. Yanni Li, et al. Int J Mol Sci. 2020 May;21(9):3101. PMC7247157, F1
Pathway figure: Proposed GA biosynthetic pathway in G
